EC 2.8.3.8: acetate CoA-transferase (BRENDA)
BRENDA pathways: butanoate fermentation; citric acid cycle; glutamate and glutamine metabolism; propanol degradation
MetaCyc pathways: 4-aminobutanoate degradation V; L-glutamate degradation V (via hydroxyglutarate); L-glutamate degradation XI (reductive Stickland reaction); TCA cycle VII (acetate-producers); acetate formation from acetyl-CoA (succinate); acetoacetate degradation (to acetyl CoA); acetyl-CoA fermentation to butanoate; anaerobic energy metabolism (invertebrates, mitochondrial); gallate degradation III (anaerobic); pyruvate fermentation to acetone; succinate fermentation to butanoate
KEGG pathways: Aminobenzoate degradation; Butanoate metabolism; Microbial metabolism in diverse environments

Vanderwinkel, E.; Furmanski, P.; Reeves, H.C.; Ajl, S.J. Growth of Escherichia coli on fatty acids: requirement for coenzyme A transferase activity (1968), Biochem. Biophys. Res. Commun., 33, 902-908.
Organisms: Escherichia coli
Protein: K12, constitutive mutant strain V10 and strain D5H3G7
Natural substrates and products: butanoyl-CoA + acetate <=> ? (provides ability to grow on various fatty acids)
Substrates and products: butanoyl-CoA + acetate <=> butanoate + acetyl-CoA (best substrate); pentanoyl-CoA + acetate <=> pentanoate + acetyl-CoA; valeryl-CoA + acetate <=> valerate + acetyl-CoA
Specific activity: 0.1-1 µmol/min/mg (in crude cell extract)

Duncan, S.H.; Barcenilla, A.; Stewart, C.S.; Pryde, S.E.; Flint, H.J. Acetate utilization and butyryl coenzyme A (CoA):acetate-CoA transferase in butyrate-producing bacteria from the human large intestine (2002), Appl. Environ. Microbiol., 68, 5186-5190.
Organisms: Coprococcus sp., Coprococcus sp. L2-50, Faecalibacterium prausnitzii, Roseburia intestinalis, Roseburia intestinalis L1-82, Roseburia sp., Roseburia sp. A2-181
Protein: exponential and stationary phase [Coprococcus sp., Coprococcus sp. L2-50]; formerly Fusobacterium, strain A2-165, exponential and stationary phase [Faecalibacterium prausnitzii]; and strains L1-952, L1-8151, exponential and stationary phase [Roseburia intestinalis, Roseburia intestinalis L1-82]; and strain A2-183, exponential and stationary phase [Roseburia sp., Roseburia sp. A2-181]
Substrates and products: butanoyl-CoA + acetate -> butanoate + acetyl-CoA [Coprococcus sp., Roseburia sp., Faecalibacterium prausnitzii, Roseburia intestinalis, Roseburia intestinalis L1-82, Roseburia sp. A2-181, Coprococcus sp. L2-50]
Specific activity: 1.32 µmol/min/mg (in crude cell extract, stationary growth phase, strain L1-952) [Roseburia intestinalis]; 2.05 µmol/min/mg (in crude cell extract, stationary growth phase, strain L1-8151) [Roseburia intestinalis]; 2.79 µmol/min/mg (in crude cell extract, stationary growth phase, strain A2-181) [Roseburia sp.]; 8.9 µmol/min/mg (in crude cell extract, stationary growth phase, strain L1-82) [Roseburia intestinalis]; 9.1 µmol/min/mg (in crude cell extract, stationary growth phase, strain A2-183) [Roseburia sp.]; 9.24 µmol/min/mg (in crude cell extract, exponential growth phase, strain L1-8151) [Roseburia intestinalis]; 10.8 µmol/min/mg (in crude cell extract, stationary growth phase, strain L2-50) [Coprococcus sp.]; 15.58 µmol/min/mg (in crude cell extract, exponential growth phase, strain A2-181) [Roseburia sp.]; 17.45 µmol/min/mg (in crude cell extract, exponential growth phase, strain L1-952) [Roseburia intestinalis]; 18.64 µmol/min/mg (in crude cell extract, exponential growth phase, strain A2-165) [Faecalibacterium prausnitzii]; 19 µmol/min/mg (in crude cell extract, stationary growth phase, strain A2-165) [Faecalibacterium prausnitzii]; 25.5 µmol/min/mg (in crude cell extract, exponential growth phase, strain L1-82) [Roseburia intestinalis]; 38.95 µmol/min/mg (in crude cell extract, exponential growth phase, strain A2-183) [Roseburia sp.]; 118.4 µmol/min/mg (in crude cell extract, exponential growth phase, strain L2-50) [Coprococcus sp.]

Korolev, S.; Koroleva, O.; Petterson, K.; Gu, M.; Collart, F.; Dementieva, I.; Joachimiak, A. Autotracing of Escherichia coli acetate CoA-transferase alpha-subunit structure using 3.4 A MAD and 1.9 A native data (2002), Acta Crystallogr. Sect. D, 58, 2116-2121.
Organisms: Escherichia coli
Protein: atoD (P76458)
Metals and ions: Mg2+ (contains 3 Mg2+ ions, none of them located near the putative active site, functional relevance is not clear)
Subunits: dimer (alpha subunit assembles as a dimer)
Crystal structure: hanging drop vapor diffusion method, alpha subunit, native enzyme and SeMet-derivatized protein
Cloning: alpha subunit
Purification: 98% pure, alpha subunit

Louis, P.; Flint, H.J. Development of a semiquantitative degenerate real-time PCR-based assay for estimation of numbers of butyryl-coenzyme A (CoA) CoA transferase genes in complex bacterial samples (2007), Appl. Environ. Microbiol., 73, 2009-2012.
Organisms: Anaerobutyricum hallii, Anaerostipes caccae, Faecalibacterium prausnitzii, Roseburia hominis, Roseburia hominis A2-183
Protein: EHLA_0172 (Q2QIH1) [Anaerobutyricum hallii]; ANACAC_01149 (Q2QB27) [Anaerostipes caccae]; CHR61_08720 (Q2QIH0) [Faecalibacterium prausnitzii]; RHOM_13820 (Q2TME9) [Roseburia hominis, Roseburia hominis A2-183]
Application: molecular biology (a new degenerated real-time PCR approach to simultaneously quantify phylogenetically different butyrate-producing bacteria based on the detection of butyryl-coenzyme A (CoA) CoA transferase genes is described) [Roseburia hominis, Anaerostipes caccae, Anaerobutyricum hallii, Faecalibacterium prausnitzii]
Names used: butyryl-coenzyme A CoA transferase [Roseburia hominis, Anaerostipes caccae, Anaerobutyricum hallii, Faecalibacterium prausnitzii]

Mullins, E.A.; Kappock, T.J. Crystal structures of Acetobacter aceti succinyl-coenzyme A (CoA):acetate CoA-transferase reveal specificity determinants and illustrate the mechanism used by class I CoA-transferases (2012), Biochemistry, 51, 8422-8434.
Organisms: Acetobacter aceti, Acetobacter aceti 1023
Protein: B3EY95 [Acetobacter aceti]
Substrates and products: acetate + succinyl-CoA <=> succinate + acetyl-CoA (5.1% activity compared to succinate) [Acetobacter aceti, Acetobacter aceti 1023]; less than 1% activity with acetoacetate, propionate, D-malate, fumarate, L-malate, formate, oxaloacetate, DL-methylsuccinate, and glutarate. No activity is detected with dethiaacetyl-CoA, glycolate, glyoxylate, oxalate, trifluoroacetate, DL-lactate, L-lactate, malonate, pyruvate, maleate, butyrate, D-tartrate, L-tartrate, alpha-ketoglutarate, citrate, or DL-isocitrate [Acetobacter aceti, Acetobacter aceti 1023]; succinate + acetyl-CoA <=> acetate + succinyl-CoA (100% activity) [Acetobacter aceti, Acetobacter aceti 1023]
Inhibitors (-): acetate [Acetobacter aceti]
Ki: 1600 mM for acetate (wild type enzyme, in 50 mM potassium phosphate (pH 8.0), 100 mM potassium chloride, at 30°C) [Acetobacter aceti]
KM: 110 mM for acetate (wild type enzyme, in 50 mM potassium phosphate (pH 8.0), 100 mM potassium chloride, at 30°C) [Acetobacter aceti]
kcat: 290 s-1 for acetate (wild type enzyme, in 50 mM potassium phosphate (pH 8.0), 100 mM potassium chloride, at 30°C) [Acetobacter aceti]
kcat/KM: 0.029 mM-1 s-1 for acetate (mutant enzyme S71A, in 50 mM potassium phosphate (pH 8.0), 100 mM potassium chloride, at 30°C) [Acetobacter aceti]; 0.03 mM-1 s-1 for succinate (mutant enzyme S71A, in 50 mM potassium phosphate (pH 8.0), 100 mM potassium chloride, at 30°C) [Acetobacter aceti]; 0.074 mM-1 s-1 for succinyl-CoA (mutant enzyme S71A, in 50 mM potassium phosphate (pH 8.0), 100 mM potassium chloride, at 30°C) [Acetobacter aceti]; 0.13 mM-1 s-1 for succinyl-CoA (mutant enzyme R228E, in 50 mM potassium phosphate (pH 8.0), 100 mM potassium chloride, at 30°C) [Acetobacter aceti]; 0.16 mM-1 s-1 for acetate (mutant enzyme N347A, in 50 mM potassium phosphate (pH 8.0), 100 mM potassium chloride, at 30°C) [Acetobacter aceti]; 0.3 mM-1 s-1 for succinate (mutant enzyme R228E, in 50 mM potassium phosphate (pH 8.0), 100 mM potassium chloride, at 30°C) [Acetobacter aceti]; 0.39 mM-1 s-1 for succinyl-CoA (mutant enzyme N347A, in 50 mM potassium phosphate (pH 8.0), 100 mM potassium chloride, at 30°C) [Acetobacter aceti]; 0.6 mM-1 s-1 for acetate (mutant enzyme R228E, in 50 mM potassium phosphate (pH 8.0), 100 mM potassium chloride, at 30°C) [Acetobacter aceti]; 0.7 mM-1 s-1 for acetyl-CoA (mutant enzyme N347A, in 50 mM potassium phosphate (pH 8.0), 100 mM potassium chloride, at 30°C) [Acetobacter aceti]; 0.7 mM-1 s-1 for acetyl-CoA (mutant enzyme S71A, in 50 mM potassium phosphate (pH 8.0), 100 mM potassium chloride, at 30°C) [Acetobacter aceti]; 2.3 mM-1 s-1 for acetyl-CoA (mutant enzyme R228E, in 50 mM potassium phosphate (pH 8.0), 100 mM potassium chloride, at 30°C) [Acetobacter aceti]; 2.7 mM-1 s-1 for succinate (mutant enzyme N347A, in 50 mM potassium phosphate (pH 8.0), 100 mM potassium chloride, at 30°C) [Acetobacter aceti]; 3 mM-1 s-1 for acetate (mutant enzyme E435D, in 50 mM potassium phosphate (pH 8.0), 100 mM potassium chloride, at 30°C) [Acetobacter aceti]; 3.4 mM-1 s-1 for acetyl-CoA (wild type enzyme, in 50 mM potassium phosphate (pH 8.0), 100 mM potassium chloride, at 30°C) [Acetobacter aceti]; 9 mM-1 s-1 for succinyl-CoA (mutant enzyme E435D, in 50 mM potassium phosphate (pH 8.0), 100 mM potassium chloride, at 30°C) [Acetobacter aceti]; 9 mM-1 s-1 for succinyl-CoA (wild type enzyme, in 50 mM potassium phosphate (pH 8.0), 100 mM potassium chloride, at 30°C) [Acetobacter aceti]; 52 mM-1 s-1 for acetyl-CoA (mutant enzyme E435D, in 50 mM potassium phosphate (pH 8.0), 100 mM potassium chloride, at 30°C) [Acetobacter aceti]; 73 mM-1 s-1 for succinate (mutant enzyme E435D, in 50 mM potassium phosphate (pH 8.0), 100 mM potassium chloride, at 30°C) [Acetobacter aceti]; 79 mM-1 s-1 for succinate (wild type enzyme, in 50 mM potassium phosphate (pH 8.0), 100 mM potassium chloride, at 30°C) [Acetobacter aceti]; 2600 mM-1 s-1 for acetate (wild type enzyme, in 50 mM potassium phosphate (pH 8.0), 100 mM potassium chloride, at 30°C) [Acetobacter aceti]
Function: metabolism (succinyl-CoA:acetate CoA-transferase is an acetic acid resistance factor (AarC) with a role in a variant citric acid cycle) [Acetobacter aceti]; physiological function (the enzyme is an acetic acid resistance factor that is required for acetate resistance) [Acetobacter aceti]
Variants: E294A (the mutant shows severely reduced catalytic efficiency compared to the wild type enzyme) [Acetobacter aceti]; E435A (insoluble mutant) [Acetobacter aceti]; E435D (the mutant shows almost wild type activity) [Acetobacter aceti]; E435Q (insoluble mutant) [Acetobacter aceti]; R228E (the mutant has a specific defect in its ability to bind both carboxylate substrates succinyl-CoA and acetyl-CoA and does not use 4-aminobutyrate as substrate) [Acetobacter aceti]; S71A (the mutant shows severely reduced catalytic efficiency compared to the wild type enzyme) [Acetobacter aceti]
Crystal structure: hanging drop vapor diffusion method, using 1.7-2.0 M ammonium sulfate, 0.2 M sodium chloride, 0.1 M sodium cacodylate (pH 6.5), and 25 mM 2-mercaptoethanol [Acetobacter aceti]
Cloning: expressed in Escherichia coli C41(DE3) cells [Acetobacter aceti]
Purification: ammonium sulfate precipitation, dye-affinity chromatography, ion-exchange column chromatography, and gel filtration [Acetobacter aceti]
Names used: AarC [Acetobacter aceti]; SCACT [Acetobacter aceti]; succinyl-CoA:acetate CoA-transferase [Acetobacter aceti]; succinyl-coenzyme A:acetate CoA-transferase [Acetobacter aceti]

Louis, P.; Young, P.; Holtrop, G.; Flint, H. Diversity of human colonic butyrate-producing bacteria revealed by analysis of the butyryl-CoA:acetate CoA-transferase gene (2010), Environ. Microbiol., 12, 304-314.
Organisms: Anaerobutyricum hallii, Anaerobutyricum hallii M72/1, Anaerostipes caccae, Anaerostipes caccae DSM 14662, Butyrivibrio fibrisolvens, Butyrivibrio fibrisolvens 16/4, Faecalibacterium prausnitzii, Faecalibacterium prausnitzii A2-165, Faecalibacterium prausnitzii L2-6, Faecalibacterium prausnitzii M21/2, Roseburia intestinalis, Roseburia intestinalis L1-82, Roseburia inulinivorans, Roseburia inulinivorans A2-194, [Eubacterium] rectale, [Eubacterium] rectale DSM 17629
Protein: D2WEY8 [Anaerobutyricum hallii, Anaerobutyricum hallii M72/1]; ANACAC_01149 (B0MC58) [Anaerostipes caccae, Anaerostipes caccae DSM 14662]; D2WEY7 [Butyrivibrio fibrisolvens, Butyrivibrio fibrisolvens 16/4]; A8SFP6, FAEPRAA2165_01575 (C7H5K4), D2WEZ2 [Faecalibacterium prausnitzii]; FAEPRAA2165_01575 (C7H5K4) [Faecalibacterium prausnitzii A2-165]; D2WEZ2 [Faecalibacterium prausnitzii L2-6]; A8SFP6 [Faecalibacterium prausnitzii M21/2]; C7GB37 [Roseburia intestinalis, Roseburia intestinalis L1-82]; D2WEY6 [Roseburia inulinivorans, Roseburia inulinivorans A2-194]; D2WEY1 [[Eubacterium] rectale, [Eubacterium] rectale DSM 17629]
Names used: butyryl-CoA:acetate CoA-transferase [Faecalibacterium prausnitzii, [Eubacterium] rectale, Anaerobutyricum hallii, Roseburia inulinivorans, Roseburia intestinalis, Butyrivibrio fibrisolvens, Anaerostipes caccae]

Millerioux, Y.; Morand, P.; Biran, M.; Mazet, M.; Moreau, P.; Wargnies, M.; Ebikeme, C.; Deramchia, K.; Gales, L.; Portais, J.C.; Boshart, M.; Franconi, J.M.; Bringaud, F. ATP synthesis-coupled and -uncoupled acetate production from acetyl-CoA by mitochondrial acetate:succinate CoA-transferase and acetyl-CoA thioesterase in Trypanosoma (2012), J. Biol. Chem., 287, 17186-17197.
Organisms: Trypanosoma brucei
Substrates and products: succinate + acetyl-CoA -> acetate + succinyl-CoA
Function: malfunction (the acetate:succinate CoA-transferase null mutant is about 1000times more sensitive to oligomycin, a specific inhibitor of the mitochondrial F0/F1-ATP synthase, than wild type cells); metabolism (the enzyme is involved in ATP production in the mitochondrion)
Localisation: mitochondrion
Names used: acetate:succinate CoA-transferase; ASCT

Trachsel, J.; Bayles, D.O.; Looft, T.; Levine, U.Y.; Allen, H.K. Function and phylogeny of bacterial butyryl coenzyme A:acetate transferases and their diversity in the proximal colon of swine (2016), Appl. Environ. Microbiol., 82, 6788-6798.
Organisms: Butyricicoccus porcorum, Megasphaera elsdenii, Megasphaera elsdenii 14-14, [Eubacterium] nodatum, [Eubacterium] nodatum 68-3-10
Natural substrates and products: butyryl-CoA + acetate -> butanoate + acetyl-CoA [Megasphaera elsdenii, [Eubacterium] nodatum, Butyricicoccus porcorum, Megasphaera elsdenii 14-14, [Eubacterium] nodatum 68-3-10]
Cloning: expressed in Escherichia coli Top10 cells [Megasphaera elsdenii, [Eubacterium] nodatum, Butyricicoccus porcorum]
Names used: But [Megasphaera elsdenii, [Eubacterium] nodatum, Butyricicoccus porcorum]; butyryl coenzyme A:acetate transferase [Megasphaera elsdenii, [Eubacterium] nodatum, Butyricicoccus porcorum]

Shaw, A.; Miller, B.; Rogers, S.; Kenealy, W.; Meola, A.; Bhandiwad, A.; Sillers, W.; Shikhare, I.; Hogsett, D.; Herring, C. Anaerobic detoxification of acetic acid in a thermophilic ethanologen (2015), Biotechnol. Biofuels, 8, 75.
Organisms: Thermoanaerobacterium saccharolyticum, Thermoanaerobacterium saccharolyticum M2212
Natural substrates and products: acetoacetyl-CoA + acetate -> acetoacetate + acetyl-CoA [Thermoanaerobacterium saccharolyticum, Thermoanaerobacterium saccharolyticum M2212]
Names used: acetoacetate:acetate CoA-transferase [Thermoanaerobacterium saccharolyticum]

Deng, Y.; Mao, Y.; Zhang, X. Driving carbon flux through exogenous butyryl-CoA: Acetate CoA-transferase to produce butyric acid at high titer in Thermobifida fusca (2015), J. Biotechnol., 216, 151-157.
Organisms: Thermoanaerobacterium thermosaccharolyticum, Thermoanaerobacterium thermosaccharolyticum DSM 571
Natural substrates and products: butyryl-CoA + acetate -> butanoate + acetyl-CoA [Thermoanaerobacterium thermosaccharolyticum, Thermoanaerobacterium thermosaccharolyticum DSM 571]
Cloning: expressed in Thermobifida fusca strain muS [Thermoanaerobacterium thermosaccharolyticum]
Names used: ActA [Thermoanaerobacterium thermosaccharolyticum]; butyryl-CoA: acetate CoA-transferase [Thermoanaerobacterium thermosaccharolyticum]